MIR192 (Homo sapiens): relations recorded in Comparative Toxicogenomics Database
Gene-to-gene relations here were derived automatically, often by joining two papers through a shared chemical. They need not mean that one gene acts on the other.

MIR192 controls expression of CD36 [PMID 28483554]; FASN [PMID 28483554]; GPAM [PMID 28483554]; SREBF1 [PMID 28483554].
MIR192 is affected by 2,3,7,8-tetrachlorodibenzodioxine [PMID 30096437]; Altertoxin II [PMID 28007639]; Carbon [PMID 26068961]; Silver [PMID 26551752]; Zinc deficiency [PMID 22171008, 22689922]; alternariol [PMID 28007639]; bisphenol A [PMID 23525218, 28483554]; formaldehyde [PMID 21147603]; hydrogen peroxide [PMID 26339600]; methamidophos [PMID 30602960]; paracetamol [PMID 19246379, 22045675, 23358195, 25359176, 27397436, 28545106 and 2 more]; quercetin [PMID 25896587]; rifampicin [PMID 24552687]; sodium arsenite [PMID 28972549, 34032870].